1,1-Dimethylhydrazine
KEGG compound C19233

Properties:
- Formula: C2H8N2
- Exact mass: 60.0687
- Mol weight: 60.10

Cross-references:
- CAS: 57-14-7
- PubChem: 124489905
